Reaction: MONOMER0-4185 (MNXM570886) = PHOSPHO-EVGS (MNXM680530)
Not balanced or not checked.

The same reaction in each source database:
- ModelSEED: MONOMER0-4185 = PHOSPHO-EVGS

Names: RXN0-6495.c

Source identifiers: ModelSEED rxn28760
MetaNetX MNXR178498
